Organism: Mus musculus
Source: CORUM
Cell line: kidney epithelium
Purification: far western blotting; pull down; coimmunoprecipitation
Reference: PMID 17008358

Subunits (3):
- Kif3b (kinesin family member 3B): Kinesin-like protein KIF3B
- Pkd2 (polycystin 2, transient receptor potential cation channel): Polycystin-2
- Pkhd1 (polycystic kidney and hepatic disease 1): Polyductin

Complex: Pkd2-Fpc-Kif3b complex
Using a combination of in vitro and in vivo approaches, including yeast two-hybrid, GST pull-down and Far WB, the authors have demonstrated that the kinesin-2 motor subunit KIF3B acts as a linker protein, which enables the formation of a triplex, presumably in the form of PC2-KIF3B-FPC. Thus, KIF3B represents the first molecular linker between ADPKD and ARPKD proteins, suggesting that the protein complex PC2-KIF3B-FPC is part of a common molecular pathway implicated in renal cystic diseases. Using the lipid bilayer electrophysiology assay, it was demonstrated that FPC is capable of increasing PC2 channel function in the presence, but not in the absence of KIF3B.
Functions: cation transport; ion channel activity; cellular metal ion homeostasis
Disease: Pkd2-Fpc-Kif3b complex is involved in polycystic kidney disease (PKD).
